Type: complex
Organism: Homo sapiens

Curated causal relations that act on it:
- EXOC1 (Exocyst complex component 1) is a component of [this complex].
  Evidence (PMID 26240175; Homo sapiens): The exocyst is an octameric protein complex that is implicated in the tethering of secretory vesicles to the plasma membrane prior to SNARE-mediated fusion.
- EXOC2 (Exocyst complex component 2) is a component of [this complex].
  Evidence (PMID 26240175; Homo sapiens): The exocyst is an octameric protein complex that is implicated in the tethering of secretory vesicles to the plasma membrane prior to SNARE-mediated fusion.
- EXOC3 (Exocyst complex component 3) is a component of [this complex].
  Evidence (PMID 26240175; Homo sapiens): The exocyst is an octameric protein complex that is implicated in the tethering of secretory vesicles to the plasma membrane prior to SNARE-mediated fusion.
- EXOC4 (Exocyst complex component 4) is a component of [this complex].
  Evidence (PMID 26240175; Homo sapiens): The exocyst is an octameric protein complex that is implicated in the tethering of secretory vesicles to the plasma membrane prior to SNARE-mediated fusion.
- EXOC5 (Exocyst complex component 5) is a component of [this complex].
  Evidence (PMID 26240175; Homo sapiens): The exocyst is an octameric protein complex that is implicated in the tethering of secretory vesicles to the plasma membrane prior to SNARE-mediated fusion.
- EXOC6 (Exocyst complex component 6) is a component of [this complex].
  Evidence (PMID 26240175; Homo sapiens): The exocyst is an octameric protein complex that is implicated in the tethering of secretory vesicles to the plasma membrane prior to SNARE-mediated fusion.
- EXOC7 (Exocyst complex component 7) is a component of [this complex].
  Evidence (PMID 26240175; Homo sapiens): The exocyst is an octameric protein complex that is implicated in the tethering of secretory vesicles to the plasma membrane prior to SNARE-mediated fusion.
- EXOC8 (Exocyst complex component 8) is a component of [this complex].
  Evidence (PMID 26240175; Homo sapiens): The exocyst is an octameric protein complex that is implicated in the tethering of secretory vesicles to the plasma membrane prior to SNARE-mediated fusion.

Regulated entity: Exocyst_EXOC6 variant
Identifier: SIGNOR-C492
Members: EXOC5, EXOC3, EXOC8, EXOC6, EXOC4, EXOC2, EXOC1, EXOC7